Causal activity model. Organism: Saccharomyces cerevisiae S288C.

1. histone binding, enabled by CHZ1 [physical interaction: PMID 17289584]
Other statements:
- CHZ1
- histone binding

Gene products: CHZ1

Model: Chz1p regulates H2B ubiquitination